# GATA6
Type: protein
Organism: Homo sapiens
Identifier: Q92908
Protein name: Transcription factor GATA-6

Targets:
1. GATA6 increases the expression of CDX2 (indirect). PMID 24317510
2. GATA6 increases the expression of HES1 (indirect). PMID 24317510
3. GATA6 increases the expression of MYC (indirect). PMID 24317510
4. GATA6 increases the expression of RARB (indirect). PMID 24317510
5. GATA6 increases the expression of CYP11A1 by transcriptional regulation (indirect). PMID 15284005
6. GATA6 increases the expression of CYP17A1 by transcriptional regulation (indirect). PMID 15284005
7. GATA6 increases the expression of PLXNA2 by transcriptional regulation (indirect). PMID 19666519
8. GATA6 increases the expression of SEMA3C by transcriptional regulation (indirect). PMID 19666519